Candidate Homo sapiens genes, from OCR of the figure and alias matching: INS, GRB2, VCAM1

Caption: Schema of IR structure and insulin signaling pathways in vascular cells. Insulin’s actions in vascular cells are mediated by the activation of either the IRS/PI3K/Akt or the SOS/Grb2/MAPK pathway. The IRS/PI3K/Akt pathway can activate eNOS and regulate the expression of HO-1, VEGF, and VCAM-1, which have antiatherosclerotic actions. In contrast, the SOS/Grb2/MAPK pathway activates vasocontraction and proliferation, which are proatherosclerotic effects. AL, activation loop; CT, carboxy-terminal tail; Fn, fibronectin type domains; Ins, insert in Fn; IRSs, IRS1/2; JM, juxtamembrane domain; TK, tyrosine-kinase domain; TM, transmembrane domain.
Paper: Selective Insulin Resistance and the Development of Cardiovascular Diseases in Diabetes: The 2015 Edwin Bierman Award Lecture. George L. King, et al. Diabetes. 2016 Jun;65(6):1462-1471. PMC4878431, F2
Pathway figure: Schema of IR structure and insulin signaling pathways in vascular cells
